Regulon: PtsR regulon
Species: Bifidobacterium bifidum NCIMB 41171
Database: RegPrecise 3
Biological process: Carbohydrate metabolism
Regulator family: LacI
Regulator locus tag: BbifN4_010100006898
Regulog: PtsR - Bifidobacteriaceae
Regulator type: Transcription factor
Size: 3 genes in 2 operons
Method: comparative genomics reconstruction; positions are relative to the first gene's start codon

Regulated operons:
- ptsI. Site: TCTGGAAAACGTTTACTTCT at -162 (score 5.3). Genes: ptsI (BbifN4_010100006908): PTS system, enzyme I.
- hpr-ptsR. Site: AGAAGTAAACGTTTTCCAGA at -214 (score 5.3). Genes: hpr (BbifN4_010100006903): Phosphotransferase system, phosphocarrier HPr protein; ptsR (BbifN4_010100006898): Transcriptional regulator of general components of PTS, LacI family.
